Bacterial cellulose biosynthesis in Salmonella choleraesuis (strain SC-B67)

Class: Glycan metabolism

Member: Probable diguanylate cyclase DgcQ, gene dgcQ (SCH_1991), UniProt Q57N14, EC 2.7.7.65
  2 GTP = 3',3'-c-di-GMP + 2 diphosphate [RHEA:24898]
  Cofactors: Mg(2+)
  Location: Cell inner membrane; Multi-pass membrane protein
  Evidence for the pathway: by similarity
